MNXR164608: reaction in the MetaNetX namespace

Reaction: a Delta(14) steroid + 2 an oxidized ferredoxin [iron-sulfur] cluster + formate + H2O = 2 a reduced ferredoxin [iron-sulfur] cluster + O2 + a 14alpha-formylsteroid
Not balanced or not checked.

The same reaction in each source database:
- MetaCyc RXN-20135: a 14alpha-formylsteroid + dioxygen + 2 a reduced ferredoxin [iron-sulfur] cluster + H+ => a Delta14steroid + formate + H2O + 2 an oxidized ferredoxin [iron-sulfur] cluster
